The K+ Channel Accessory Protein (KChAP) Family (TC 8.A.15)

Transporter Classification Database family. Class 8: Accessory Factors Involved in Transport; subclass 8.A: Auxiliary transport proteins.

The KChAP family consists of proteins from yeast, plants and animals. The best characterized homologues are from mammals. KChAP interacts with the Kv2 principal subunits of the VIC superfamily, enhancing current levels and surface expression of Kv2 without affecting gating or kinetics. It may function as a chaperone subunit.